Amino sugar and nucleotide sugar metabolism in an unnamed organism
Subsystem of hp26695 (BioModels MODEL2404260001), a genome-scale metabolic model of an unnamed organism. It holds 20 reactions and 15 genes.
The model assigns no subsystems; reactions are grouped by the KEGG pathway of their KEGG reaction, so a group may be only a fragment of its pathway.

1. Glutamine-fructose-6-phosphate transaminase, EC 2.6.1.16
   D-Fructose 6-phosphate + L-Glutamine => D-Glucosamine 6-phosphate + L-Glutamate  (cytosol)
   Genes: glmS [HP1532]

2. Phosphoglucosamine mutase, EC 5.4.2.10
   D-Glucosamine 1-phosphate <=> D-Glucosamine 6-phosphate  (cytosol)
   Genes: glmM [HP0075]

3. UDP-4-amino-4,6-dideoxy-N-acetyl-beta-L-altrosamine transaminase, EC 2.6.1.92
   L-Glutamate + UDP-2-acetamido-2,6-dideoxy-beta-L-arabino-hexos-4-ulose => UDP-4-amino-4,6-dideoxy-N-acetyl-beta-L-altrosamine + 2-Oxoglutarate + H+  (cytosol)
   Genes: pseC [HP0366]

4. UDP-4-amino-4,6-dideoxy-N-acetyl-beta-L-altrosamine N-acetyltransferase, EC 2.3.1.-, 2.3.1.202
   Acetyl-CoA + UDP-4-amino-4,6-dideoxy-N-acetyl-beta-L-altrosamine <=> UDP-2,4-bis(acetamido)-2,4,6-trideoxy-beta-L-altropyranose + CoA + H+  (cytosol)
   Genes: pseH [HP0327]

5. Glucosamine-1-phosphate N-acetyltransferase, EC 2.3.1.157
   D-Glucosamine 1-phosphate + Acetyl-CoA => N-Acetyl-D-glucosamine 1-phosphate + CoA + H+  (cytosol)
   Genes: glmU [HP0683]

6. UDP-N-acetylglucosamine diphosphorylase, EC 2.7.7.23
   N-Acetyl-D-glucosamine 1-phosphate + UTP C9H11N2O15P3 => Diphosphate + UDP-N-acetyl-D-glucosamine  (cytosol)
   Genes: glmU [HP0683]

7. UDP-N-acetylglucosamine 1-carboxyvinyltransferase, EC 2.5.1.7
   Phosphoenolpyruvate + UDP-N-acetyl-D-glucosamine => UDP-N-acetyl-3-O-(1-carboxyvinyl)-D-glucosamine + Phosphate  (cytosol)
   Genes: murA [HP0648]

8. UDP-N-acetylenolpyruvoylglucosamine reductase, EC 1.1.1.158, 1.3.1.98
   H+ + NADPH + UDP-N-acetyl-3-O-(1-carboxyvinyl)-D-glucosamine => NADP+ + UDP-N-acetylmuramate  (cytosol)
   Genes: murB [HP1418]

9. UDP-N-acetylglucosamine 4,6-dehydratase (inverting), EC 4.2.1.115
   UDP-N-acetyl-D-glucosamine + 2 H+ <=> UDP-2-acetamido-2,6-dideoxy-beta-L-arabino-hexos-4-ulose + H2O  (cytosol)
   Genes: pseB [HP0840]

10. Galactokinase, EC 2.7.1.6
   D-Galactose + ATP C10H12N5O13P3 => Alpha-D-Galactose 1-phosphate + ADP C10H12N5O10P2 + H+  (cytosol)

11. Galactose 1 phosphate uridylyltransferase, EC 2.7.7.10
   Alpha-D-Galactose 1-phosphate + UTP C9H11N2O15P3 => UDPgalactose + Diphosphate  (cytosol)

12. UDPglucose 4-epimerase, EC 5.1.3.2
   UDPglucose <=> UDPgalactose  (cytosol)
   Genes: HP0360

13. UTP-glucose-1-phosphate uridylyltransferase (irreversible), EC 2.7.7.9
   D-Glucose 1-phosphate + UTP C9H11N2O15P3 <=> Diphosphate + UDPglucose  (cytosol)
   Genes: HP0646

14. Mannose 1 phosphate guanylyltransferase, EC 2.7.7.13
   D-Mannose 1-phosphate + GTP C10H12N5O14P3 => GDP-D-mannose + Diphosphate  (cytosol)
   Genes: HP0043

15. GDP-D-mannose dehydratase, EC 4.2.1.47
   GDP-D-mannose => GDP-4-dehydro-6-deoxy-D-mannose + H2O  (cytosol)
   Genes: gmd [HP0044]

16. GDP-L-fucose synthase, EC 1.1.1.271
   GDP-4-dehydro-6-deoxy-D-mannose + H+ + NADPH => GDP-L-fucose + NADP+  (cytosol)
   Genes: fcl [HP0045]

17. Fucose-1-phosphate guanylyltransferase, EC 2.7.7.30
   L-Fucose 1-phosphate + GTP C10H12N5O14P3 <=> GDP-L-fucose + Diphosphate  (cytosol)

18. Phosphomannomutase, EC 5.4.2.8
   D-Mannose 1-phosphate <=> D-Mannose 6-phosphate  (cytosol)
   Genes: HP1275

19. Pseudaminic acid synthase, EC 2.5.1.97
   2,4-Bis(acetamido)-2,4,6-trideoxy-beta-L-altropyranose + H2O + Phosphoenolpyruvate => Pseudaminic acid + Phosphate  (cytosol)
   Genes: pseI [HP0178]

20. Fucokinase, EC 2.7.1.52
   ATP C10H12N5O13P3 + L-Fucose => L-Fucose 1-phosphate + ADP C10H12N5O10P2 + H+  (cytosol)

Genes: glmS, fcl, glmU, gmd, HP0646, HP0043, HP1275, glmM, murA, murB, HP0360, pseB, pseC, pseH, pseI